SNORD70 (Homo sapiens): relations recorded in Comparative Toxicogenomics Database

SNORD70 is affected by versicolorin A [PMID 32106047].